A compound

[Properties]
  Formula: C29H33NO10
  Exact mass: 555.2104
  Mol weight: 555.57

[Reactions]
  Novobiocic acid + dTDP-5-dimethyl-L-lyxose <=> this compound + dTDP (R06770, EC 2.4.1.302)
  this compound + S-Adenosyl-L-methionine <=> Decarbamoylnovobiocin + S-Adenosyl-L-homocysteine (R06771, EC 2.1.1.285)

[Pathways]
  Novobiocin biosynthesis (map00401)
  Metabolic pathways (map01100)
  Biosynthesis of secondary metabolites (map01110)

This compound is Demethyldecarbamoylnovobiocin.
KEGG compound C12475

[Cross-references]
  PubChem: 582865
  ChEBI: 31469
  J-GLOBAL: J2.783.698D
